Regulon: natR regulon
Species: Bacillus subtilis subsp. subtilis str. 168
Database: Abasy Atlas
Regulator gene: BSU02740, two-component response regulator [NatK]

Activated targets (2):
- natB (BSU02760), sodium efflux ABC transporter permease NatB: weak evidence
- natA (BSU02750), ABC transporter ATP-binding protein: weak evidence
